Ortholog: cag pathogenicity island protein 7
KEGG ortholog K12092
Symbol: cag7

## Pathways
- Epithelial cell signaling in Helicobacter pylori infection (map05120)

## Modules
- Helicobacter pylori pathogenicity signature, cagA pathogenicity island (M00564)

## Functional classification
- KEGG Orthology (KO) > Brite Hierarchies > Protein families: signaling and cellular processes > Secretion system
- Secretion system > Type IV secretion system > Cag pathogenicity island (PAI) protein

## Cross-references
- COG: COG2948
- TC: 3.A.7.12.1

## References
- Kutter S et al. Protein subassemblies of the Helicobacter pylori Cag type IV secretion system revealed by localization and interaction studies. J Bacteriol 190:2161-71 (2008) doi:10.1128/JB.01341-07
- Fischer W et al. Systematic mutagenesis of the Helicobacter pylori cag pathogenicity island: essential genes for CagA translocation in host cells and induction of interleukin-8. Mol Microbiol 42:1337-48 (2001) doi:10.1046/j.1365-2958.2001.02714.x
